# probable glycerophosphoryl diester phosphodiesterase (PA2352)

Organism: Pseudomonas aeruginosa PAO1
Location: Cytoplasmic
General function: lipid metabolic process
Specific function: phosphoric diester hydrolase activity

## Gene Ontology
Function: phosphoric diester hydrolase activity
Process: lipid metabolic process